Pathway figure: Atypical Roles of the Chemokine Receptor ACKR3/CXCR7 in Platelet Pathophysiology
Paper: Atypical Roles of the Chemokine Receptor ACKR3/CXCR7 in Platelet Pathophysiology. Madhumita Chatterjee. Cells. 2022 Jan;11(2):213. PMC8773869, F1
Candidate Homo sapiens genes, from OCR of the figure and alias matching: CXCL12, CXCR4, GNAO1, GNAI1, GNAI2, GNAI3, GNAT1, GNAT2, GNAT3, GNAZ, PRRT2, PRKCA, PRKCB, PRKCD, PRKCE, PRKCG, PRKCH, PRKCI, PRKCQ, PRKCZ, PRKD3, PIK3CA, PIK3CB, PIK3CD, PIK3CG, PIK3R3, PIK3R4, PIK3R5, PIK3R6, PIK3R1, PIK3R2, AKT1, AKT2, AKT3, ACKR3, PRKAR1A, PRKAR1B, PRKAR2A, PRKAR2B, PRKACA, PRKACB, PRKACG

Caption: The functional dichotomy of CXCR4 and ACKR3/CXCR7 in platelets. CXCR4 is a Gαi-coupled GPCR which may exert its influence on platelet biogenesis (megakaryopoiesis), and pro-thrombotic response. CXCL12/SDF1α engages CXCR4 on platelets to trigger intraplatelet-calcium mobilization, the platelet activatory signaling pathway involving PI3K, Akt, which promotes platelet activation, aggregation, and a pro-thrombotic response. Moreover, Gαi-coupled CXCR4 induces a canonical signaling cascade following ligation by CXCL12/SDF-1α that imposes an inhibitory effect on AC and impedes the generation of cAMP. On the contrary, ACKR3/CXCR7 is an atypical GPCR, which does not engage a G protein but mostly β-arrestin. Physiological and pharmacological ligands of ACKR3/CXCR7 promote platelet survival. ACKR3/CXCR7-ligation by a pharmacological agonist (VUF11207) counteracts calcium mobilization induced by platelet-activating stimuli. ACKR3/CXCR7-ligation triggers the platelet inhibitory signaling cascade involving AC-cAMP-PKA, while counteracting activatory signaling mediators to impose an inhibition on platelet activation, degranulation, aggregation and pro-thrombotic response (red arrows denote an inhibitory effect on the process). This exemplifies the functional dichotomy of platelet CXCR4 and ACKR3/CXCR7 in mediating pro- and anti-thrombotic effects respectively.
